Estrogen Signaling in Hypothalamic Circuits Controling Reproduction
Estrogen Signaling in Hypothalamic Circuits Controling Reproduction. Martin J. Kelly, et al. Brain Res. ;1364:44-52. PMC3070154, Figure 1

Through a putative GPCR (mER), E2 (and STX) activates a PLCβ-PKCδ-AC-PKA pathway in POMC neurons that attenuates the coupling of μ-opioid and GABAB receptors to GIRK channels (heterologous desensitization) and triggers the release of Ca2+ from intracellular stores. This novel pathway also activates PKA-pCREB mediated transcription and in tandem with ERE-mediated transcription will alter the mRNA expression of relevant genes (channels and signaling molecules, etc.). Leptin binds to LRb to activate PI3 kinase and PLCγ1 to augment TRPC-channel currents and POMC neuronal excitability. Leptin will also activate JAK2-STAT3 transcriptional pathways. Note: The guinea pig, similar to the primate, has all of the key cellular elements in the mediobasal hypothalamus for controlling reproduction and energy homeostasis.

Possible Mus musculus genes, matched automatically to the figure's text: ac, Jak2, Stat3
